MNXR112966: germacrene A alcohol dehydrogenase

Reaction: germacra-1(10),4,11(13)-trien-12-oate + an oxidized flavin + H2O = germacra-1(10),4,11(13)-trien-12-al + a reduced flavin + O2
Not balanced or not checked.

The same reaction in each source database:
- MetaCyc RXN-8970 (germacrene A alcohol dehydrogenase; germacra-1(10),4,11(13)-trien-12-ol:NADP+ oxidoreductase): germacra-1(10),4,11(13)-trien-12-al + dioxygen + a reduced [NADPH-hemoprotein reductase] => germacra-1(10),4,11(13)-trien-12-oate + an oxidized [NADPH-hemoprotein reductase] + H2O + H+
